Regulator: UBC4
Species: Saccharomyces cerevisiae S288C
Database: Saccharomyces Genome Database
Regulator gene: YBR082C, E2 ubiquitin-conjugating protein UBC4

Repressed targets (2):
- APC11 (YDL008W), anaphase promoting complex subunit 11: Western blot
- YSH1 (YLR277C), cleavage polyadenylation factor subunit YSH1
